Proposed biosynthetic pathway for the GBS pigment granadaene
A hemolytic pigment of Group B Streptococcus allows bacterial penetration of human placenta. Christopher Whidbey, et al. J Exp Med. 2013 Jun 3;210(6):1265-1281. PMC3674703, F6

Proposed biosynthetic pathway for the GBS pigment granadaene. (A and B) Predicted functions of the cyl operon proteins and proposed biosynthetic pathway for synthesis of the GBS pigment using acetyl-CoA, malonyl-CoA, ornithine, and rhamnose. CylD conjugates the elongating malonyl CoA units to the acyl carrier protein (ACP) AcpC. CylI links the malonyl CoA to an initial fatty acid–ACP complex, beginning the fatty acid biosynthesis-like pathway. CylG reduces the 3-keto group to a hydroxyl group, which is further reduced to an alkene by CylZ. The cyl operon lacks an enoyl-ACP reductase thereby eliminating the final reduction of the alkene to an alkane. The unsaturated fatty acid serves as a substrate for further elongation by CylI, accounting for the large degree of unsaturation in the pigment. After 13 total rounds of elongation, the fatty acid is conjugated to ornithine by CylE, and glycosylated by CylJ. CylX, CylF, and CylK likely function upstream or downstream of this pathway. CylX is homologous to a component of the acetyl-CoA carboxylase, which generates malonyl-CoA. CylF is an aminomethyltransferase, likely involved in production of the methylated derivative seen in the mass spectrum (Fig. S2). CylK is a putative phosphopantetheinyl transferase, which is involved in the activation of acyl carrier proteins. Although GBS has a separate fatty acid biosynthesis (fab) operon, deletion of genes in the cyl operon (ΔcylX-K, ) abolishes pigment biosynthesis suggesting that the fab and cyl operons are not functionally redundant.

Text mining of the figure suggests these Mus musculus genes: Acy1, Cyld, oh, H20
